Relations of Homo sapiens XIST in Comparative Toxicogenomics Database, through Pathway Commons
Pathway Commons computed the links between genes from records about chemicals. Many just mean that two genes share a chemical or a treatment in the cited papers.

XIST has its expression controlled by NOG [PMID 27188386].
XIST is affected by 17beta-estradiol [PMID 31614463, 32145629]; 17beta-hydroxy-5alpha-androstan-3-one [PMID 17254854]; DDT [PMID 25014179]; N,N-diethyl-m-toluamide [PMID 28991164]; Nicotine [PMID 16949557]; bisphenol A [PMID 31601247]; butanal [PMID 26079696]; dorsomorphin [PMID 27188386]; doxorubicin [PMID 29803840]; exemestane [PMID 17254854]; fipronil [PMID 28991164]; folic acid [PMID 21867686, 25629700]; fulvestrant [PMID 31601247]; melittin [PMID 34375656]; methylmercury chloride [PMID 34089799]; nickel atom [PMID 14575637]; p-chloromercuribenzoic acid [PMID 26272509, 27188386]; perfluorooctane-1-sulfonic acid [PMID 27153767]; phenylmercury acetate [PMID 26272509, 27188386]; prednisolone [PMID 17379860]; propofol [PMID 35238236]; silicon dioxide [PMID 23806026]; sodium arsenite [PMID 29301061]; tert-butyl hydroperoxide [PMID 15336504]; trichostatin A [PMID 14575637].
XIST is affected by valproic acid [PMID 25979313, 29154799].